A biochemical reaction

Equation:
N-(5'-Phospho-D-1'-ribulosylformimino)-5-amino-1-(5''-phospho-D-ribosyl)-4-imidazolecarboxamide + L-Glutamine <=> D-erythro-1-(Imidazol-4-yl)glycerol 3-phosphate + 1-(5'-Phosphoribosyl)-5-amino-4-imidazolecarboxamide + L-Glutamate

Compounds:
- L-Glutamate (C00025, C5H9NO4)
- L-Glutamine (C00064, C5H10N2O3)
- D-erythro-1-(Imidazol-4-yl)glycerol 3-phosphate (C04666, C6H11N2O6P)
- 1-(5'-Phosphoribosyl)-5-amino-4-imidazolecarboxamide (C04677, C9H15N4O8P)
- N-(5'-Phospho-D-1'-ribulosylformimino)-5-amino-1-(5''-phospho-D-ribosyl)-4-imidazolecarboxamide (C04916, C15H25N5O15P2)

Substrate-product pairs:
- L-Glutamate / L-Glutamine (RC00010)
- 1-(5'-Phosphoribosyl)-5-amino-4-imidazolecarboxamide / N-(5'-Phospho-D-1'-ribulosylformimino)-5-amino-1-(5''-phospho-D-ribosyl)-4-imidazolecarboxamide (RC01190)
- D-erythro-1-(Imidazol-4-yl)glycerol 3-phosphate / N-(5'-Phospho-D-1'-ribulosylformimino)-5-amino-1-(5''-phospho-D-ribosyl)-4-imidazolecarboxamide (RC01943)

Pathways:
- Histidine metabolism (map00340)
- Metabolic pathways (map01100)
- Biosynthesis of secondary metabolites (map01110)
- Biosynthesis of amino acids (map01230)

Modules:
- Histidine biosynthesis, PRPP => histidine (M00026)

Name of this reaction: 5-[(5-phospho-1-deoxy-D-ribulos-1-ylamino)methylideneamino]-1-(5-phospho-beta-D-ribosyl)imidazole-4-carboxamide D-erythro-1-(imidazol-4-yl)glycerol 3-phosphate-lyase (L-glutamine-hydrolysing; 5-amino-1-(5-phospho-beta-D-ribosyl)imidazole-4-carboxamide-forming)
KEGG reaction R04558

Enzymes:
- imidazole glycerol-phosphate synthase (EC 4.3.2.10)

Orthologs:
- imidazole glycerol-phosphate synthase (HIS7, K01663): budding yeast HIS7; Arabidopsis AT-HF
- imidazole glycerol-phosphate synthase subunit HisF (hisF, K02500): E. coli hisF
- imidazole glycerol-phosphate synthase subunit HisH (hisH, K02501): E. coli hisH

Comment:
- two-step reaction (see R00256+R12152)

Cross-references:
- RHEA: 24796
